Organism: Homo sapiens
Source: TRRUST v2
Content: regulatory links found by sentence-based text mining and checked by hand

Activated targets (1):
- ACRV1 (acrosomal vesicle protein 1): PMID 17942973

Targets, direction not stated (2):
- IL2 (interleukin 2): PMID 9065434
- ILF3 (interleukin enhancer binding factor 3): PMID 11739746

Transcription factor: ILF2 (interleukin enhancer binding factor 2)
